Curated chemical-gene interactions, Comparative Toxicogenomics Database
Organism: organism not stated

Effects on cell and tissue processes:
- the compound inhibits the reaction [Hydrogen Peroxide results in increased cell death], in Astrocytes, Cells, Cultured (PMID 17659841)
- the compound inhibits the reaction [Hydrogen Peroxide results in increased cellular response to reactive oxygen species], in Astrocytes, Cells, Cultured (PMID 17659841)

Compound: ginsenoside Rb1 (MeSH C442759)
